EC 1.7.2.7: hydrazine synthase (BRENDA)
Synonyms: HZS, hzsA, hzsB
MetaCyc pathways: ammonia oxidation II (anaerobic)

Protein in Candidatus Kuenenia stuttgartiensis: studied in [Harhangi 2012, Wang 2016, Yang 2018]; kuste2861 (Q1Q0T2) [de Almeida 2015, Kartal 2011, Dietl 2015, Park 2015]; kuste2861 (Q1Q0T2), kuste2859 (Q1Q0T4), kuste2860 (Q1Q0T3) (subunits alpha, beta and gamma) [Su 2021]; kuste2861 (Q1Q0T2), kuste2859 (Q1Q0T4), kuste2860 (Q1Q0T3) (subunits HzsA, HzsB and HzsC) [Akram 2019]
Natural substrates and products in Candidatus Kuenenia stuttgartiensis: hydrazine + H2O + ferricytochrome c -> nitric oxide + ammonium + ferrocytochrome c [Harhangi 2012, de Almeida 2015, Kartal 2011, Dietl 2015]; nitric oxide + ammonium + 3 H+ -> hydrazine + H2O [Su 2021]; nitric oxide + ammonium + 3 ferrocytochrome c -> hydrazine + H2O + 3 ferricytochrome c [Yang 2018, Akram 2019]
Cofactors in Candidatus Kuenenia stuttgartiensis: heme [Dietl 2015]; heme (dependent on) [Su 2021]
Metals and ions in Candidatus Kuenenia stuttgartiensis: Zn2+ (contains zinc) [Su 2021]
Function in Candidatus Kuenenia stuttgartiensis: evolution (for ammonia-oxidizing bacteria, a major shift from Candidatus Brocadia fulgida to Candidatus Kuenenia stuttgartiensis in both suspension and biofilm was observed with progressively shorter HRT, using discriminatory biomarkers targeting the hydrazine synthase (hzsA) gene is determined in biofilm analysis. Directed differentiation between the biofilm and suspension is observed in the molecular microbial ecology and gene expression of different bacteria in a biofilm nitritation-anammox process operates at varying hydraulic residence times and nitrogen loading rates) [Park 2015]
Expression in Candidatus Kuenenia stuttgartiensis: down-regulated (a nitrite shock of 500 mg leads to a decrease in mRNA level) [Wang 2016]; down-regulated (nitrite shocks of up to 400 mg lead to an increase in mRNA level) [Wang 2016]
Subunits in Candidatus Kuenenia stuttgartiensis: heterotrimer (1 * 90000 + 2 * 42000 + 1 * 39000, subunits HzsA + HzsC + HzsB, SDS-PAGE) [de Almeida 2015]; heterotrimer (x-ray crystallography) [Dietl 2015]; heterotrimer [Su 2021]
Molecular weight in Candidatus Kuenenia stuttgartiensis: 39000 Da [de Almeida 2015]; 42000 Da [de Almeida 2015]; 90000 Da [de Almeida 2015]
Application in Candidatus Kuenenia stuttgartiensis: diagnostics (gene hzsA, encoding hydrazine synthase, is used as a biomarker for differentiation of biofilms and suspension, lab scale nitritation-anammox reactor with Kaldnes K1 carriers. Discrimination between Candidatus Brocadia fulgida and Candidatus Kuenenia stuttgartiensis based on hydrazine synthase subunit A (hzsA)) [Park 2015]
Names used in Candidatus Kuenenia stuttgartiensis: hzsA [Harhangi 2012, Wang 2016, Park 2015]; HZS [de Almeida 2015, Kartal 2011, Su 2021, Yang 2018, Akram 2019]; hzsABC [Yang 2018]; hzsA (subunit) [Akram 2019]; hzsB (subunit) [Akram 2019]; HzsC (subunit) [Akram 2019]

Protein in Candidatus Brocadia fulgida: studied in [Harhangi 2012, Wang 2012, Akram 2021, Yang 2018]; hzsA (G9ITI7) [Park 2015]
Natural substrates and products in Candidatus Brocadia fulgida: hydrazine + H2O + ferricytochrome c -> nitric oxide + ammonium + ferrocytochrome c [Harhangi 2012]; nitric oxide + ammonium + 3 ferrocytochrome c -> hydrazine + H2O + 3 ferricytochrome c [Akram 2021, Yang 2018]
Function in Candidatus Brocadia fulgida: evolution (for ammonia-oxidizing bacteria, a major shift from Candidatus Brocadia fulgida to Candidatus Kuenenia stuttgartiensis in both suspension and biofilm was observed with progressively shorter HRT, using discriminatory biomarkers targeting the hydrazine synthase (hzsA) gene is determined in biofilm analysis. Directed differentiation between the biofilm and suspension is observed in the molecular microbial ecology and gene expression of different bacteria in a biofilm nitritation-anammox process operates at varying hydraulic residence times and nitrogen loading rates) [Park 2015]
Subunits in Candidatus Brocadia fulgida: heterotrimer [Akram 2021]
Crystal structure in Candidatus Brocadia fulgida: sitting drop vapor diffusion method [Akram 2021]
Purification in Candidatus Brocadia fulgida: Q Sepharose column chromatography, hydroxyapatite column chromatography and Superose 6 gel filtration [Akram 2021]
Application in Candidatus Brocadia fulgida: diagnostics (gene hzsA, encoding hydrazine synthase, is used as a biomarker for differentiation of biofilms and suspension, lab scale nitritation-anammox reactor with Kaldnes K1 carriers. Discrimination between Candidatus Brocadia fulgida and Candidatus Kuenenia stuttgartiensis based on hydrazine synthase subunit A (hzsA)) [Park 2015]
Names used in Candidatus Brocadia fulgida: hzsA [Harhangi 2012, Park 2015]; hzsB (beta subunit) [Wang 2012]; HZS [Akram 2021, Yang 2018]; hzsABC [Yang 2018]

Protein in Candidatus Jettenia caeni: strain KSU-1 is enriched from activated sludge collected from a wastewater treatment plant installed in the Kumamoto city, Japan [Ali 2015]
Natural substrates and products in Candidatus Jettenia caeni: the bacterial Ca. Jettenia caeni strain reduces NO3- to NH4+ with the oxidation of acetate and accumulates hydrazine in the culture with the consumption of hydroxylamine. The predominant menaquinone is MK-7 [Ali 2015]
Cofactors in Candidatus Jettenia caeni: menaquinone (predominant menaquinone is MK-7) [Ali 2015]
Specific activity in Candidatus Jettenia caeni: 0.33 µmol/min/mg (Ca. Jettenia caeni cells, pH not specified in the publication, 37°C) [Ali 2015]
Function in Candidatus Jettenia caeni: physiological function (hydrazine biosynthesis is catalysed by enzyme Hzs. The cells metabolize hydrazine as an intermediate of the anammox process. Hydrazine biosynthesis from NH4+ and hydroxylamine, hydrazine accumulates in the culture concurrently with consumption of hydroxylamine. Hydrazine accumulation continues until hydroxylamine is depleted. Thereafter, hydrazine concentration gradually decreases. Ca. Jettenia caeni cells synthesize hydrazine with the consumption of hydroxylamine) [Ali 2015]
Localisation in Candidatus Jettenia caeni: anammoxosome [Ali 2015]
Source tissue in Candidatus Jettenia caeni: planctomycete KSU-1 cells show high expression levels of hydrazine synthase [Ali 2015]
Names used in Candidatus Jettenia caeni: HZS [Ali 2015]; hzsA [Ali 2015]

Protein in Candidatus Brocadia sinica: studied in [Oshiki 2016, Yang 2018]
Natural substrates and products in Candidatus Brocadia sinica: hydrazine + H2O + ferricytochrome c -> nitric oxide + ammonium + ferrocytochrome c [Oshiki 2016]; nitric oxide + ammonium + 3 ferrocytochrome c -> hydrazine + H2O + 3 ferricytochrome c [Yang 2018]
Purification in Candidatus Brocadia sinica: Q Sepharose chromatography and Superdex 200 gel filtration [Oshiki 2016]
Names used in Candidatus Brocadia sinica: HZS [Oshiki 2016, Yang 2018]; hzsABC [Yang 2018]

Protein in Candidatus Brocadia anammoxidans: studied in [Harhangi 2012, Wang 2012]
Natural substrates and products in Candidatus Brocadia anammoxidans: hydrazine + H2O + ferricytochrome c -> nitric oxide + ammonium + ferrocytochrome c [Harhangi 2012]
Names used in Candidatus Brocadia anammoxidans: hzsA [Harhangi 2012]; hzsB (beta subunit) [Wang 2012]

Protein in uncultured bacterium: from the in situ microbial community in an oligotrophic, brackish environment of the Bothnian Sea sediment [Rasigraf 2017]
Function in uncultured bacterium: evolution (metagenomic analysis of diagnostic genes encoding key enzymes involved in the nitrogen cycle in in situ microbial community in an oligotrophic, brackish environment of the Bothnian Sea sediment, overview. Metagenome analysis reveals higher hzsA gene read abundance in sulfate methane transition zone (SMTZ, 2.4) than in oxic/anoxic interface zone (OAZ, 0.6). The hza sequences show high similarity to uncultured Scalindua spp. originating from the marine sediments in Guyamas Basin (AGV76990)) [Rasigraf 2017]
Cloning in uncultured bacterium: gene hzsA, cloned from the in situ microbial community in an oligotrophic, brackish environment of the Bothnian Sea sediment, DNA and amino acid sequence determination and analysis, sequence comparisons. The sequence shows high similarity to uncultured Scalindua spp. originating from the marine sediments in Guyamas Basin (AGV76990) [Rasigraf 2017]
Names used in uncultured bacterium: hzsA [Rasigraf 2017]

Protein in Candidatus Brocadia caroliniensis: studied in [Yang 2018]
Natural substrates and products in Candidatus Brocadia caroliniensis: nitric oxide + ammonium + 3 ferrocytochrome c -> hydrazine + H2O + 3 ferricytochrome c [Yang 2018]
Names used in Candidatus Brocadia caroliniensis: HZS [Yang 2018]; hzsABC [Yang 2018]

Protein in Candidatus Anammoxoglobus propionicus / Candidatus Scalindua: studied in [Harhangi 2012]
Natural substrates and products in Candidatus Anammoxoglobus propionicus / Candidatus Scalindua: hydrazine + H2O + ferricytochrome c -> nitric oxide + ammonium + ferrocytochrome c [Harhangi 2012]
Names used in Candidatus Anammoxoglobus propionicus / Candidatus Scalindua: hzsA [Harhangi 2012]

Protein in Candidatus Brocadia / Candidatus Kuenenia: studied in [Guo 2016, Wang 2015]
Natural substrates and products in Candidatus Brocadia / Candidatus Kuenenia: hydrazine + H2O + ferricytochrome c -> nitric oxide + ammonium + ferrocytochrome c [Guo 2016, Wang 2015]
Names used in Candidatus Brocadia / Candidatus Kuenenia: HZS [Guo 2016, Wang 2015]

Protein in Candidatus Jettenia asiatica: studied in [Wang 2012]
Names used in Candidatus Jettenia asiatica: hzsB (beta subunit) [Wang 2012]

Protein in Candidatus Jettenia caeni KSU-1: strain KSU-1 is enriched from activated sludge collected from a wastewater treatment plant installed in the Kumamoto city, Japan [Ali 2015]
Natural substrates and products in Candidatus Jettenia caeni KSU-1: the bacterial Ca. Jettenia caeni strain reduces NO3- to NH4+ with the oxidation of acetate and accumulates hydrazine in the culture with the consumption of hydroxylamine. The predominant menaquinone is MK-7 [Ali 2015]

References:
[Harhangi 2012] Harhangi, H.R.; Le Roy, M.; van Alen, T.; Hu, B.L.; Groen, J.; Kartal, B.; Tringe, S.G.; Quan, Z.X.; Jetten, M.S.; Op den Camp, H.J. Hydrazine synthase, a unique phylomarker with which to study the presence and biodiversity of anammox bacteria (2012), Appl. Environ. Microbiol., 78, 752-758.
[Guo 2016] Guo, J.; Peng, Y.; Fan, L.; Zhang, L.; Ni, B.J.; Kartal, B.; Feng, X.; Jetten, M.S.; Yuan, Z. Metagenomic analysis of anammox communities in three different microbial aggregates (2016), Environ. Microbiol., 18, 2979-2993.
[Oshiki 2016] Oshiki, M.; Ali, M.; Shinyako-Hata, K.; Satoh, H.; Okabe, S. Hydroxylamine-dependent anaerobic ammonium oxidation (anammox) by Candidatus Brocadia sinica (2016), Environ. Microbiol., 18, 3133-3143.
[Wang 2016] Wang, Y.; Ma, X.; Zhou, S.; Lin, X.; Ma, B.; Park, H.D.; Yan, Y. Expression of the nirS, hzsA, and hdh genes in response to nitrite shock and recovery in Candidatus Kuenenia stuttgartiensis (2016), Environ. Sci. Technol., 50, 6940-6947.
[Wang 2012] Wang, Y.; Zhu, G.; Harhangi, H.R.; Zhu, B.; Jetten, M.S.; Yin, C.; Op den Camp, H.J. Co-occurrence and distribution of nitrite-dependent anaerobic ammonium and methane-oxidizing bacteria in a paddy soil (2012), FEMS Microbiol. Lett., 336, 79-88.
[de Almeida 2015] de Almeida, N.M.; Neumann, S.; Mesman, R.J.; Ferousi, C.; Keltjens, J.T.; Jetten, M.S.; Kartal, B.; van Niftrik, L. Immunogold localization of key metabolic enzymes in the anammoxosome and on the tubule-like structures of Kuenenia stuttgartiensis (2015), J. Bacteriol., 197, 2432-2441.
[Kartal 2011] Kartal, B.; Maalcke, W.; De Almeida, N.; Cirpus, I.; Gloerich, J.; Geerts, W.; Op Den Camp, H.; Harhangi, H.; Janssen-Megens, E.; Francoijs, K.; Stunnenberg, H.; Keltjens, J.; Jetten, M.; Strous, M. Molecular mechanism of anaerobic ammonium oxidation (2011), Nature, 479, 127-130.
[Dietl 2015] Dietl, A.; Ferousi, C.; Maalcke, W.J.; Menzel, A.; de Vries, S.; Keltjens, J.T.; Jetten, M.S.; Kartal, B.; Barends, T.R. The inner workings of the hydrazine synthase multiprotein complex (2015), Nature, 527, 394-397.
[Wang 2015] Wang, S.; Peng, Y.; Ma, B.; Wang, S.; Zhu, G. Anaerobic ammonium oxidation in traditional municipal wastewater treatment plants with low-strength ammonium loading: Widespread but overlooked (2015), Water Res., 84, 66-75.
[Park 2015] Park, H.; Sundar, S.; Ma, Y.; Chandran, K. Differentiation in the microbial ecology and activity of suspended and attached bacteria in a nitritation-anammox process (2015), Biotechnol. Bioeng., 112, 272-279 .
[Ali 2015] Ali, M.; Oshiki, M.; Awata, T.; Isobe, K.; Kimura, Z.; Yoshikawa, H.; Hira, D.; Kindaichi, T.; Satoh, H.; Fujii, T.; Okabe, S. Physiological characterization of anaerobic ammonium oxidizing bacterium Candidatus Jettenia caeni (2015), Environ. Microbiol., 17, 2172-2189 .
[Rasigraf 2017] Rasigraf, O.; Schmitt, J.; Jetten, M.S.M.; Lueke, C. Metagenomic potential for and diversity of N-cycle driving microorganisms in the Bothnian Sea sediment (2017), MicrobiologyOpen, 6, e475 .
[Su 2021] Su, J.; Chen, S. A key piece in the global N-cycle The N-N bond formation presented by heme-dependent hydrazine synthase (2021), ACS Catal., 11, 6489-6498 .
[Akram 2021] Akram, M.; Dietl, A.; Mueller, M.; Barends, T.R.M. Purification of the key enzyme complexes of the anammox pathway from DEMON sludge (2021), Biopolymers, 112, e23428 .
[Yang 2018] Yang, Y.; Li, M.; Li, X.; Gu, J. Two identical copies of the hydrazine synthase gene clusters found in the genomes of anammox bacteria (2018), Int. Biodeter. Biodegrad., 132, 236-240 .
[Akram 2019] Akram, M.; Reimann, J.; Dietl, A.; Menzel, A.; Versantvoort, W.; Kartal, B.; Jetten, M.S.M.; Barends, T.R.M. A nitric oxide-binding heterodimeric cytochrome c complex from the anammox bacterium Kuenenia stuttgartiensis binds to hydrazine synthase (2019), J. Biol. Chem., 294, 16712-16728 .